Btg3 (MGI:MGI:109532)
GO-CAM causal activity model. Organism: Mus musculus.

Annotated activities:
- Btg3 acts causally upstream of or within negative regulation of mitotic cell cycle [sequence orthology: PMID 9632145]
- Btg3 has protein binding; input Banp [physical interaction: PMID 10940556]
Other statements:
- Btg3 (located in cytoplasm) [sequence orthology: PMID 9632145]